Aminoglutethimide
Oncorhynchus mykiss, Comparative Toxicogenomics Database, MeSH D000616

Aminoglutethimide results in decreased activity of protein:
- CYP19A1, CYP19A2 (PMID 17081805)
